Relations of Homo sapiens SNRPGP19 in Comparative Toxicogenomics Database, through Pathway Commons

SNRPGP19 is affected by aristolochic acid A [PMID 33212167].